Organism: Lactobacillus casei ATCC 334
Source: RegPrecise 3
Regulator type: RNA regulatory element
Size: 8 genes in 4 operons
Method: comparative genomics reconstruction; positions are relative to the first gene's start codon

Regulated operons:
Operon metE-metF
  Element: TTGAAATGCGGAAAG... at -423 (score 79.2)
  metE (LSEI_0625): 5-methyltetrahydropteroyltriglutamate--homocysteine methyltransferase (EC 2.1.1.14)
  metF (LSEI_0624): 5,10-methylenetetrahydrofolate reductase (EC 1.5.1.20)
Operon metQ
  Element: ACAACACTTTGAGAA... at -351 (score 74.3)
  metQ (LSEI_0411): Methionine ABC transporter substrate-binding protein
Operon metE2-rhc
  Element: CAGATTGCTTTGCGG... at -486 (score 66.8)
  metE2 (LSEI_0764): Methionine synthase II, vitamin-B12 independent (EC 2.1.1.14)
  rhc (LSEI_0765): S-ribosylhomocysteine lyase (EC 4.4.1.21) / Autoinducer-2 production protein LuxS
Operon metQ-metN-metP
  Element: GAAACGAATGACGTG... at -312 (score 76.3)
  metQ (LSEI_1177): Methionine ABC transporter substrate-binding protein
  metN (LSEI_1178): Methionine ABC transporter ATP-binding protein
  metP (LSEI_1179): Methionine ABC transporter permease protein

Regulon: T-box(Met) regulon
Biological process: Amino acid metabolism
Effector: Met-tRNA
Regulator family: RF00230
Regulog: T-box(Met) - Lactobacillaceae
